Regulator: CCR6
Type: protein
Organism: Homo sapiens
Identifier: P51684
Protein name: C-C chemokine receptor type 6

Targets:
1. CCR6 up-regulates M2_polarization (phenotype) (indirect). PMID 37398643
2. CCR6 up-regulates the activity of MMP9. PMID 15652956
3. CCR6 up-regulates the activity of GNA12 by binding. PMID 35302493
4. CCR6 up-regulates the activity of GNA15 by binding. PMID 35302493
5. CCR6 up-regulates the activity of GNAI1 by binding. PMID 35302493
6. CCR6 up-regulates the activity of GNAI2 by binding. PMID 35302493
7. CCR6 up-regulates the activity of GNAO1 by binding. PMID 35302493
8. CCR6 up-regulates the activity of GNAZ by binding. PMID 35302493